# CoREST-HDAC complex
Type: complex
Organism: Homo sapiens
Identifier: SIGNOR-C105
Members: KDM1A, ZNF217, HDAC1, HDAC2, RCOR1

Targets:
CoREST-HDAC complex (complex) up-regulates Chromatine_condensation (phenotype) (indirect). PMID 32101746
CoREST-HDAC complex (complex) represses the expression of SCN2A by transcriptional regulation (indirect). PMID 16140033
CoREST-HDAC complex (complex) represses the expression of SCN3A by transcriptional regulation (indirect). PMID 16140033